ginsenoside degradation I (MetaCyc pathway)

6 reactions in ModelSEED biochemistry, ordered through shared intermediates.

1. H2O + ginsenoside Rb1 <=> beta-D-Glucose + ginsenoside Rd
  RXN-11132.c, rxn21423; EC 2.3.1.-; dG'0 -1.6 +/- 0.4 kcal/mol (eQuilibrator)
2. H2O + ginsenoside Rd <=> beta-D-Glucose + ginsenoside F2
  RXN-11133.c, rxn21424; dG'0 -3.1 +/- 0.5 kcal/mol (eQuilibrator)
3. H2O + gypenoside XVII <=> D-Glucose + ginsenoside F2
  unnamed reaction, rxn45320; dG'0 -1.7 +/- 0.4 kcal/mol (eQuilibrator)
4. H2O + ginsenoside Rb1 <=> D-Glucose + ginsenoside Rd
  unnamed reaction, rxn41875; dG'0 -1.7 +/- 0.4 kcal/mol (eQuilibrator)
5. H2O + ginsenoside Rd => D-Glucose + ginsenoside F2
  unnamed reaction, rxn47638; dG'0 -3.2 +/- 0.4 kcal/mol (eQuilibrator)
6. H2O + ginsenoside Rb1 => D-Glucose + gypenoside XVII
  unnamed reaction, rxn45030; dG'0 -3.2 +/- 0.4 kcal/mol (eQuilibrator)

Classes: Ginsenoside Degradation; Terpenoid Degradation; Secondary Metabolite Degradation; Degradation/Utilization/Assimilation